Tti1 (MGI:MGI:1922675)
GO-CAM causal activity model. Organism: Mus musculus.

Annotated activities:
- Tti1 has kinase binding; input Ip6k2 [PMID 24657168]
- Tti1 acts causally upstream of or within protein stabilization (input Prkdc; input Atm) [PMID 24657168]
- Tti1 has protein-containing complex stabilizing activity [PMID 24657168]
Other statements:
- Tti1 (part of TTT Hsp90 cochaperone complex) [PMID 24657168]